Pathway figure: Divergent and overlapping roles of homospermidine and spermidine in Sinorhizobium meliloti physiology and symbiotic performance
Paper: Divergent and overlapping roles of homospermidine and spermidine in Sinorhizobium meliloti physiology and symbiotic performance. Víctor A. Becerra-Rivera, et al. Microbiology (Reading). 2026;172(2). PMC13293326, F1

Caption: Polyamine biosynthesis in S. meliloti. (a) Enzymes and their encoding genes in the pathways for putrescine (Put), spermidine (Spd) and homospermidine (HSpd) in S. meliloti. Ornithine decarboxylase 2 (Odc2) activity is the major source of Put, while the predicted participation of Hss and Casdh in HSpd and Spd synthesis [5] was verified in the present work. (b) The possible NSpd biosynthesis pathway. For both panels, question marks identify genes encoding products whose participation in the pathways has not been experimentally verified. Abbreviations not defined in the text: Agm, agmatine; l-Arg, l-arginine; ASA, aspartate-β-semialdehyde; AUH, agmatine ureohydrolase (agmatinase); CSpd, carboxyspermidine; DABA, diaminobutyric acid; DABA AT, DABA aminotransferase; DABA DC, DABA decarboxylase; DAP, 1,3-diaminopropane; l-Orn, l-ornithine
